EC 1.5.1.19: D-nopaline dehydrogenase

Other names: D-nopaline synthase; nopaline dehydrogenase; nopaline synthase; NOS
Class: Oxidoreductases (EC 1.-.-.-) > Acting on the CH-NH group of donors (EC 1.5.-.-) > With NAD(+) or NADP(+) as acceptor (EC 1.5.1.-)
Reaction catalysed:
- D-nopaline + NADP(+) + H2O = L-arginine + 2-oxoglutarate + NADPH + H(+)
Rhea reactions: D-nopaline + NADP(+) + H2O = L-arginine + 2-oxoglutarate + NADPH + H(+) (RHEA:19637)
Comments:
- In the reverse direction, forms D-nopaline from L-arginine and D-ornaline from L-ornithine.

Swiss-Prot proteins (2 in 2 organisms):
- Agrobacterium tumefaciens (strain T37): nos (P00386)
- Gillisella vitis (Agrobacterium vitis): nos (Q44524)
